Type: chemical
Organism: Homo sapiens

Targets:
- [this chemical] up-regulates the activity of HTR2B by chemical activation. PMID 9459568

Regulator: 1-(3-chlorophenyl)piperazine
Identifier: CHEBI:10588